EC 1.8.3.4: methanethiol oxidase (BRENDA)
Synonyms: methyl mercaptan oxidase, methylmercaptan oxidase, MM-oxidase, MT-oxidase, oxidase, methyl mercaptan
KEGG pathways: Sulfur metabolism
MetaCyc pathways: dimethyl sulfide degradation I

Protein:
- Hyphomicrobium sp., Hyphomicrobium sp. EG, Thiobacillus thioparus, Thiobacillus thioparus TK-m, Rhodococcus rhodochrous, Hyphomicrobium sp. VS [Suylen 1987, Gould 1992, Kim 2000, Eyice 2018]
- E6; Thiobacillus thioparus, Thiobacillus thioparus E6 [Smith 1988]
- MDMS009_768 (C0N434); Methylophaga thiooxydans, Methylophaga thiooxydans DMS010 [Eyice 2018]
- mtoX (Q5LKW0); Ruegeria pomeroyi [Eyice 2018]
- SELENBP1 (Q13228); Homo sapiens [Pol 2018, Philipp 2021]

Natural substrates and products:
- methanethiol + O2 + H2O -> formaldehyde + H2S + H2O2 (enzyme can be induced by methylmercaptan); Rhodococcus rhodochrous [Kim 2000]
- methanethiol + O2 + H2O -> formaldehyde + H2S + H2O2 (enzyme in oxidation pathway of dimethyl disulfide); Thiobacillus thioparus, Thiobacillus thioparus E6 [Smith 1988]
- methanethiol + O2 + H2O -> formaldehyde + hydrogen sulfide + H2O2; Ruegeria pomeroyi, Methylophaga thiooxydans, Hyphomicrobium sp. VS, Methylophaga thiooxydans DMS010, Homo sapiens [Eyice 2018, Pol 2018, Philipp 2021]

Substrates and products:
- ethyl mercaptan + O2 + H2O -> acetaldehyde + H2S + H2O2; Hyphomicrobium sp., Hyphomicrobium sp. EG, Thiobacillus thioparus, Thiobacillus thioparus TK-m [Suylen 1987, Gould 1992]
- methanethiol + O2 + H2O -> formaldehyde + H2S + H2O2; Hyphomicrobium sp., Hyphomicrobium sp. EG, Thiobacillus thioparus, Thiobacillus thioparus TK-m, Thiobacillus thioparus E6, Rhodococcus rhodochrous [Suylen 1987, Gould 1992, Smith 1988, Kim 2000]
- sulfide + O2 -> sulfur + H2O2; Hyphomicrobium sp., Hyphomicrobium sp. EG [Suylen 1987]
- sulfide + O2 -> sulfur + H2O2 (no activity); Thiobacillus thioparus, Thiobacillus thioparus TK-m [Gould 1992]

Metals and ions:
- Cu2+ (metalloenzyme that requires Cu2+ for enzyme activity. Cu2+ is involved in the redox process of methanethiol oxidation); Ruegeria pomeroyi, Methylophaga thiooxydans, Hyphomicrobium sp. VS [Eyice 2018]

Inhibitors (-):
- (NH4)2SO4; Hyphomicrobium sp. [Suylen 1987]
- Cu2+; Thiobacillus thioparus [Gould 1992]
- CuSO4; Thiobacillus thioparus [Gould 1992]
- cyanide; Hyphomicrobium sp., Thiobacillus thioparus [Suylen 1987, Gould 1992]
- ethyl mercaptan; Hyphomicrobium sp., Thiobacillus thioparus [Suylen 1987, Gould 1992]
- K2SO4 (inhibition at concentration below 200 mM, original activity is recovered at 200 mM); Rhodococcus rhodochrous [Kim 2000]
- methanethiol; Thiobacillus thioparus [Gould 1992, Smith 1988]
- methanethiol (above 0.014 mM); Hyphomicrobium sp. [Suylen 1987]
- methanol; Rhodococcus rhodochrous [Kim 2000]
- methylamine; Hyphomicrobium sp. [Suylen 1987]
- NaCl (inhibition at concentration below 200 mM, original activity is recovered at 200 mM); Rhodococcus rhodochrous [Kim 2000]
- NEM; Thiobacillus thioparus [Gould 1992]
- NH4+; Hyphomicrobium sp. [Suylen 1987]
- NH4Cl; Hyphomicrobium sp. [Suylen 1987]
- Sulfide; Hyphomicrobium sp. VS, Methylophaga thiooxydans, Ruegeria pomeroyi [Eyice 2018]
- Sulfide (no inhibition); Thiobacillus thioparus [Gould 1992]
- Sulfide (non-competitive inhibition of methyl mercaptan oxidation); Hyphomicrobium sp. [Suylen 1987]

Ki:
- 0.008 mM for methanethiol; Thiobacillus thioparus [Smith 1988]
- 0.04 mM for cyanide; Hyphomicrobium sp. [Suylen 1987]
- 0.042 mM for methanethiol; Hyphomicrobium sp. [Suylen 1987]
- 0.09 mM for Sulfide; Hyphomicrobium sp. [Suylen 1987]
- 1.4 mM for methylamine; Hyphomicrobium sp. [Suylen 1987]
- 4 mM for NH4+; Hyphomicrobium sp. [Suylen 1987]

KM:
- 0.0048 mM for methanethiol (pH and temperature not specified in the publication); Homo sapiens [Pol 2018]
- 0.005-0.01 mM for methanethiol; Hyphomicrobium sp. [Suylen 1987]
- 0.0097 mM for methanethiol; Thiobacillus thioparus [Smith 1988]
- 0.018 mM for ethyl mercaptan; Hyphomicrobium sp. [Suylen 1987]
- 0.0313 mM for methanethiol; Thiobacillus thioparus [Gould 1992]
- 0.06 mM for Sulfide; Hyphomicrobium sp. [Suylen 1987]

Specific activity:
- 1.27 µmol/min/mg; Thiobacillus thioparus [Gould 1992]
- 2.13 µmol/min/mg; Hyphomicrobium sp. [Suylen 1987]

Function:
- malfunction (an inborn error of metabolism caused by methanethiol oxidase-deficiency leads to a malodor syndrome); Homo sapiens [Pol 2018]
- physiological function (mature enterocytes located at the tip of colonic crypts are capable of eliminating microbiome-derived methanethiol); Homo sapiens [Philipp 2021]

Expression:
- up-regulated (methanethiol oxidase activity is strongly enhanced in Caco-2 cells upon enterocyte differentiation, in parallel with increased SELENBP1 levels); Homo sapiens [Philipp 2021]

Localisation:
- periplasm; Ruegeria pomeroyi, Methylophaga thiooxydans, Hyphomicrobium sp. VS [Eyice 2018]

Source tissue:
- brain; Homo sapiens [Pol 2018]
- Caco-2 cell (methanethiol oxidase activity is strongly enhanced in Caco-2 cells upon enterocyte differentiation, in parallel with increased SELENBP1 levels); Homo sapiens [Philipp 2021]
- duodenum; Homo sapiens [Pol 2018]
- enterocyte; Homo sapiens [Philipp 2021]
- kidney; Homo sapiens [Pol 2018]
- liver; Homo sapiens [Pol 2018]
- lung; Homo sapiens [Pol 2018]

Variants:
- G225W (the mutant is identified in individuals with extraoral halitosis. Inactive mutant enzyme); Homo sapiens [Philipp 2021]
- H329Y (the mutant is identified in individuals with extraoral halitosis. Inactive mutant enzyme); Homo sapiens [Philipp 2021]

Subunits:
- x * 64500, SDS-PAGE; Rhodococcus rhodochrous [Kim 2000]
- homotetramer (4 * 46000, SDS-PAGE); Hyphomicrobium sp. VS [Eyice 2018]
- monomer (1 * 40000, SDS-PAGE); Thiobacillus thioparus [Gould 1992]
- monomer (1 * 49000, SDS-PAGE); Hyphomicrobium sp. [Suylen 1987]

Molecular weight:
- 180000-200000 Da (native gel electrophoresis); Hyphomicrobium sp. VS [Eyice 2018]
- 200000 Da (gel filtration); Hyphomicrobium sp. VS [Eyice 2018]
- 29000 Da (gel filtration); Thiobacillus thioparus [Gould 1992]
- 40000 Da (1 * 40000, SDS-PAGE); Thiobacillus thioparus [Gould 1992]
- 40000-50000 Da (gel filtration); Hyphomicrobium sp. [Suylen 1987]
- 46000 Da (SDS-PAGE); Hyphomicrobium sp. VS [Eyice 2018]
- 46186 Da (electrospray-ionisation mass spectroscopy); Hyphomicrobium sp. VS [Eyice 2018]
- 49000 Da (1 * 49000, SDS-PAGE); Hyphomicrobium sp. [Suylen 1987]
- 64500 Da (x * 64500, SDS-PAGE); Rhodococcus rhodochrous [Kim 2000]

pH optimum:
- 8-9.6; Thiobacillus thioparus [Gould 1992]
- 8.2; Hyphomicrobium sp. [Suylen 1987]

Temperature optimum:
- 60 °C; Rhodococcus rhodochrous [Kim 2000]

Thermal stability:
- 50 °C (10 min, stable); Hyphomicrobium sp. [Suylen 1987]
- 65 °C (10 min, complete loss of activity); Hyphomicrobium sp. [Suylen 1987]

Storage:
- -20°C, stable for months; Hyphomicrobium sp. [Suylen 1987]

Names used:
- methanethiol oxidase; Homo sapiens [Philipp 2021]
- MTO; Ruegeria pomeroyi, Methylophaga thiooxydans, Hyphomicrobium sp. VS, Homo sapiens [Eyice 2018, Pol 2018, Philipp 2021]
- SBP56; Hyphomicrobium sp. VS [Eyice 2018]
- SELENBP1; Homo sapiens [Pol 2018, Philipp 2021]
- selenium binding protein 1; Homo sapiens [Pol 2018]
- selenium-binding protein 1; Homo sapiens [Philipp 2021]

References:
[Suylen 1987] Suylen, G.M.H.; Large, P.J.; van Dijken, J.P.; Kuenen, J.G. Methyl mercaptan oxidase, a key enzyme in the metabolism of methylated sulphur compounds by Hyphomicrobium EG (1987), J. Gen. Microbiol., 133, 2989-2997.
[Gould 1992] Gould, W.D.; Kanagawa, T. Purification and properties of methyl mercaptan oxidase from Thiobacillus thioparus TK-m (1992), J. Gen. Microbiol., 138, 217-221.
[Smith 1988] Smith, N.A.; Kelly, D.P. Mechanism of oxidation of dimethyl disulphide by Thiobacillus thioparus (1988), J. Gen. Microbiol., 134, 3031-3039.
[Kim 2000] Kim, S.J.; Shin, H.J.; Kim, Y.C.; Yang, J.W. Isolation and purification of methyl mercaptan oxidase from Rhodococcus rhodochrous for mercaptan detection (2000), Biotechnol. Bioprocess Eng., 5, 465-468.
[Eyice 2018] Eyice, O.e.; Myronova, N.; Pol, A.; Carrion, O.; Todd, J.D.; Smith, T.J.; Gurman, S.J.; Cuthbertson, A.; Mazard, S.; Mennink-Kersten, M.A.; Bugg, T.D.; Andersson, K.K.; Johnston, A.W.; Op den Camp, H.J.; Schaefer, H. Bacterial SBP56 identified as a Cu-dependent methanethiol oxidase widely distributed in the biosphere (2018), ISME J., 12, 145-160 .
[Pol 2018] Pol, A.; Renkema, G.H.; Tangerman, A.; Winkel, E.G.; Engelke, U.F.; de Brouwer, A.P.M.; Lloyd, K.C.; Araiza, R.S.; van den Heuvel, L.; Omran, H.; Olbrich, H.; Oude Elberink, M.; Gilissen, C.; Rodenburg, R.J.; Sass, J.O.; Schwab, K.O.; Schaefer, H.; Venselaar, H.; Sequeira, J.S.; Op den Camp, H.J.M.; Wevers, R.A. Mutations in SELENBP1, encoding a novel human methanethiol oxidase, cause extraoral halitosis (2018), Nat. Genet., 50, 120-129 .
[Philipp 2021] Philipp, T.M.; Will, A.; Richter, H.; Winterhalter, P.R.; Pohnert, G.; Steinbrenner, H.; Klotz, L.O. A coupled enzyme assay for detection of selenium-binding protein 1 (SELENBP1) methanethiol oxidase (MTO) activity in mature enterocytes (2021), Redox Biol., 43, 101972 .